MNXR202616: gentamicin X2 methyltransferase

Reaction: S-adenosyl-L-homocysteine + 5'-deoxyadenosine + A + geneticin + L-methionine = AH2 + 2 S-adenosyl-L-methionine + gentamicin X2
Not balanced or not checked.
Compounds:
- S-adenosyl-L-homocysteine (MNXM1102167; chebi:57856), C14H20N6O5S, charge 0, SMILES NC1=NC=NC2=C1N=CN2[C@@H]1O[C@H](CSCC[C@H]([NH3+])C(=O)[O-])[C@@H](O)[C@H]1O
- 5'-deoxyadenosine (MNXM1103313; chebi:17319), C10H13N5O3, charge 0, SMILES C[C@H]1O[C@@H](N2C=NC3=C2N=CN=C3N)[C@H](O)[C@@H]1O
- A (MNXM35; chebi:13193), H4*, charge 0, SMILES [H][*]([H])([H])[H]
- geneticin (MNXM738020; chebi:195256), C20H44N4O10, charge 4, SMILES C[NH2+][C@@H]1[C@@H](O)[C@@H](O[C@@H]2[C@@H](O)[C@H](O[C@H]3O[C@H](C(C)O)[C@@H](O)[C@H](O)[C@H]3[NH3+])[C@@H]([NH3+])C[C@H]2[NH3+])OC[C@]1(C)O
- L-methionine (MNXM738804; chebi:57844), C5H11NO2S, charge 0, SMILES CSCC[C@H]([NH3+])C(=O)[O-]
- AH2 (MNXM1105763; chebi:17499), H4*, charge 0, SMILES [H][*]([H])([H])[H]
- S-adenosyl-L-methionine (MNXM1363767; chebi:59789), C15H23N6O5S, charge 1, SMILES C[S+](CC[C@H]([NH3+])C(=O)[O-])C[C@H]1O[C@@H](N2C=NC3=C2N=CN=C3N)[C@H](O)[C@@H]1O
- gentamicin X2 (MNXM54877; chebi:195255), C19H42N4O10, charge 4, SMILES C[NH2+][C@@H]1[C@@H](O)[C@@H](O[C@@H]2[C@@H](O)[C@H](O[C@H]3O[C@H](CO)[C@@H](O)[C@H](O)[C@H]3[NH3+])[C@@H]([NH3+])C[C@H]2[NH3+])OC[C@]1(C)O
EC numbers: 2.1.1.390 (gentamicin X2 methyltransferase)

The same reaction in each source database:
- Rhea 77227: gentamicin X2 + AH2 + 2 S-adenosyl-L-methionine = geneticin + 5'-deoxyadenosine + L-methionine + A + S-adenosyl-L-homocysteine + 2 H(+)
